1-hexadecanoyl-2-(4Z,7Z,10Z,13Z,16Z,19Z-docosahexaenoyl)-sn-glycero-3-phospho-N-methylethanolamine (cpd39785) in ModelSEED biochemistry

formula C44H76NO8P, charge 0; SMILES CC/C=C\C/C=C\C/C=C\C/C=C\C/C=C\C/C=C\CCC(=O)O[C@H](COC(=O)CCCCCCCCCCCCCCC)COP(=O)([O-])OCC[NH2+]C; InChIKey TWKFKYIDQXCADO-HUGOHECISA-N

Synonyms: PMME (16:0/22:6-(4Z,7Z,10Z,13Z,16Z,19Z)) zwitterion

ChEBI 189861

Formed in:
- S-Adenosyl-L-methionine + 1-hexadecanoyl-2-(4Z,7Z,10Z,13Z,16Z,19Z-docosahexaenoyl)-sn-glycero-3-phosphoethanolamine <=> S-Adenosyl-homocysteine + H+ + 1-hexadecanoyl-2-(4Z,7Z,10Z,13Z,16Z,19Z-docosahexaenoyl)-sn-glycero-3-phospho-N-methylethanolamine (rxn56989)
Consumed in:
- S-Adenosyl-L-methionine + 1-hexadecanoyl-2-(4Z,7Z,10Z,13Z,16Z,19Z-docosahexaenoyl)-sn-glycero-3-phospho-N-methylethanolamine <=> S-Adenosyl-homocysteine + H+ + 1-hexadecanoyl-2-(4Z,7Z,10Z,13Z,16Z,19Z-docosahexaenoyl)-sn-glycero-3-phospho-N,N-dimethylethanolamine (rxn56990)